Systemic lupus erythematosus-induced endothelial dysfunction and atherosclerosis
Exploring endothelial dysfunction in major rheumatic diseases: current trends and future directions. Arshiya S. Anwar Husaini, et al. J Mol Med (Berl). 2025 Apr 14;103(6). PMC12141126, F2

Systemic lupus erythematosus-induced endothelial dysfunction and atherosclerosis. Inflammatory mediators such as CRP, vWF, and leukocytes promote upregulation of adhesion molecules (VCAM- 1, ICAM- 1) and release of endothelial microparticles (EMPs). Type I interferons (IFN-α), interleukins (e.g., IL- 2), and antiphospholipid antibodies (aPL) further contribute to endothelial activation. Concurrently, vitamin D deficiency induces ER stress and reactive oxygen species (ROS) production, increasing oxidative stress (ox-LDL, NF-kB) and reducing nitric oxide (NO) and apoM, thereby impairing vascular homeostasis. These interconnected pathways promote inflammation, pro-oxidant states, and vascular damage, accelerating atherosclerosis in SLE

Automatic matches of the figure's words to Homo sapiens gene names (unchecked): VWF, CRP, VCAM1, ICAM1
